Organism: Mus musculus

Ligands in cell-cell communication lists:
Penk (Proenkephalin-A): listed by LIANA mouse consensus, NicheNet v1

Receptor: Mrgprb2
Protein name: Mas-related G protein-coupled receptor member B2